Pathway: coenzyme A biosynthesis
Organism: Bacillus cereus (strain G9842)

Class: Cofactor biosynthesis

Sub-pathway: CoA from (R)-pantothenate
Step 1 of 5: Type II pantothenate kinase, gene coaW (BCG9842_B2329), UniProt B7IKP3, EC 2.7.1.33
  (R)-pantothenate + ATP = (R)-4'-phosphopantothenate + ADP + H(+) [RHEA:16373]
  Location: Cytoplasm
  Function: Catalyzes the phosphorylation of pantothenate (Pan), the first step in CoA biosynthesis.
  Evidence for the pathway: by sequence model
Step 1 of 5: Type III pantothenate kinase, gene coaX (BCG9842_B5243), UniProt B7ISX6, EC 2.7.1.33
  (R)-pantothenate + ATP = (R)-4'-phosphopantothenate + ADP + H(+) [RHEA:16373]
  Cofactors: NH4(+), K(+)
  Location: Cytoplasm
  Function: Catalyzes the phosphorylation of pantothenate (Pan), the first step in CoA biosynthesis.
  Evidence for the pathway: by sequence model
Step 4 of 5: Phosphopantetheine adenylyltransferase, gene coaD (BCG9842_B1210), UniProt B7IVG6, EC 2.7.7.3
  (R)-4'-phosphopantetheine + ATP + H(+) = 3'-dephospho-CoA + diphosphate [RHEA:19801]
  Cofactors: Mg(2+)
  Location: Cytoplasm
  Function: Reversibly transfers an adenylyl group from ATP to 4'-phosphopantetheine, yielding dephospho-CoA (dPCoA) and pyrophosphate.
  Evidence for the pathway: by sequence model
